Organism: Dictyostelium discoideum
Source: Gene Ontology annotations (dictyBase)

Targets (2):
- fpaA (P52285), cytosolic glycoprotein FP21: target of peptidyl-proline 4-dioxygenase activity, direct assay, PMID 15705570; target of peptidyl-proline 4-dioxygenase activity, direct assay, PMID 21247092
- Q557E4: target of peptidyl-proline 4-dioxygenase activity, direct assay, PMID 15705570; target of peptidyl-proline 4-dioxygenase activity, direct assay, PMID 21247092

Protein: phyA
Regulator gene: DDB_G0277759, prolyl 4-hydroxylase
